Reaction: H2O + Pectate <-> D-Galacturonate + Pectate (SABIO-RK)

Aspergillus niger: polygalacturonase (EC 3.2.1.15).
  Pectate + H2O => Pectate + D-Galacturonate; recombinant; pH 4.2, 30 °C; Km(Pectate) 0.15 mg/ml, Vmax 0.06667 katal g^-1, kcat/Km(Pectate) 1.551e+04 l g^-1 s^-1
Aspergillus niger: polygalacturonase (EC 3.2.1.15), pgaII (P26214). Source: The Active Site Topology of Aspergillus niger Endopolygalacturonase II as Studied by Site-directed Mutagenesis (PMID 10617668).
  H2O + Pectate => D-Galacturonate + Pectate
  H2O + Pectate => Pectate + D-Galacturonate
  Pectate + H2O => D-Galacturonate + Pectate
  values for mutant D180A, pH 4.2, 30.0 °C: Km(Pectate) 0.15 mg/ml
  values for mutant D180E, pH 4.2, 30.0 °C: Km(Pectate) 0.3 mg/ml
  values for mutant D180N, pH 4.2, 30.0 °C: Km(Pectate) 1.5 mg/ml
  values for mutant D201E, pH 4.2, 30.0 °C: Km(Pectate) 0.3 mg/ml
  values for mutant D201N, pH 4.2, 30.0 °C: Km(Pectate) 0.3 mg/ml
  values for mutant D202E, pH 4.2, 30.0 °C: Km(Pectate) 0.7 mg/ml
  values for mutant D202N, pH 4.2, 30.0 °C: Km(Pectate) 1.5 mg/ml
  values for mutant H223C, pH 4.2, 30.0 °C: Km(Pectate) 0.8 mg/ml
  values for mutant H223Q, pH 4.2, 30.0 °C: Km(Pectate) 1.1 mg/ml
  values for mutant H223S, pH 4.2, 30.0 °C: Km(Pectate) 1.5 mg/ml
  values for mutant R256Q, pH 4.2, 30.0 °C: Km(Pectate) 1.7 mg/ml
  values for mutant K258N, pH 4.2, 30.0 °C: Km(Pectate) 2.8 mg/ml
  values for mutant H223A, pH 4.2, 30.0 °C: Km(Pectate) 0.15 mg/ml
Aspergillus niger: polygalacturonase (EC 3.2.1.15), pgaII (P26214). Source: Subsite mapping of Aspergillus niger Endopolygalacturonase II by site-directed mutagenesis (PMID 10893426).
  H2O + Pectate => Pectate + D-Galacturonate
  Pectate + H2O => D-Galacturonate + Pectate
  values for wildtype, pH 4.2, 30.0 °C: Km(Pectate) 0.15 mg/ml, kcat/Km(Pectate) 1.551e+04 l g^-1 s^-1
  values for mutant M15Q, pH 4.2, 30.0 °C: Km(Pectate) 0.4 mg/ml, kcat/Km(Pectate) 2470 l g^-1 s^-1
  values for mutant D183N, pH 4.2, 30.0 °C: Km(Pectate) 0.5 mg/ml, kcat/Km(Pectate) 580 l g^-1 s^-1
  values for mutant N186E, pH 4.2, 30.0 °C: Km(Pectate) 0.5 mg/ml, kcat/Km(Pectate) 3490 l g^-1 s^-1
  values for mutant E252A, pH 4.2, 30.0 °C: Km(Pectate) 0.6 mg/ml, kcat/Km(Pectate) 2910 l g^-1 s^-1
  values for mutant D282K, pH 4.2, 30.0 °C: Km(Pectate) 0.3 mg/ml, kcat/Km(Pectate) 4850 l g^-1 s^-1
  values for mutant Q288E, pH 4.2, 30.0 °C: Km(Pectate) 1 mg/ml, kcat/Km(Pectate) 1510 l g^-1 s^-1
  values for mutant Y291L, pH 4.2, 30.0 °C: Km(Pectate) 1.9 mg/ml, kcat/Km(Pectate) 12 l g^-1 s^-1
  values for mutant Y291F, pH 4.2, 30.0 °C: Km(Pectate) 1.8 mg/ml, kcat/Km(Pectate) 81 l g^-1 s^-1
  values for mutant Y326L, pH 4.2, 30.0 °C: Km(Pectate) 0.2 mg/ml, kcat/Km(Pectate) 1.22e+04 l g^-1 s^-1
Gibberella fujikuroi: polygalacturonase (EC 3.2.1.15), PGA (Q07181). Source: Study of the mode of action of endopolygalacturonase from Fusarium moniliforme (PMID 11410340).
  H2O + Pectate => Pectate + D-Galacturonate; rate law Michaelis-Menten; recombinant; pH 4, 30 °C; kcat/Km(Pectate) 3.04e+05 M^-1 s^-1, kcat 21.6 s^-1, specific enz. activity 2.5e-06 katal l^-1, Vmax 0.000432 katal g^-1, concentration(Pectate) 0.0005 to 0.01 M, Km(Pectate) 7.1e-08 M
  H2O + Pectate => D-Galacturonate + Pectate; rate law Michaelis-Menten; recombinant; pH 4, 30 °C; concentration(Pectate) 0.0005 to 0.01 M, specific enz. activity 2.5e-06 katal l^-1, Km(Pectate) 6.4e-08 M, kcat 24.6 s^-1, kcat/Km(Pectate) 3.84e+05 M^-1 s^-1, Vmax 0.000493 katal g^-1